DIPK1C (Homo sapiens): relations recorded in Comparative Toxicogenomics Database
Pathway Commons computed the links between genes from records about chemicals. Many just mean that two genes share a chemical or a treatment in the cited papers.

DIPK1C has its expression controlled by NOG [PMID 27188386].
DIPK1C is affected by 4,4'-sulfonyldiphenol [PMID 31601247]; Aflatoxin B2 alpha [PMID 30157460]; Resveratrol [PMID 23557933]; aflatoxin B1 [PMID 30157460]; benzo[a]pyrene [PMID 27901495, 30157460]; bis(2-ethylhexyl) phthalate [PMID 31163220]; dorsomorphin [PMID 27188386]; entinostat [PMID 26272509, 27188386]; mercury dibromide [PMID 26272509, 27188386]; methylmercury chloride [PMID 28001369, 34089799]; panobinostat [PMID 26272509, 27188386]; phenylmercury acetate [PMID 26272509, 27188386]; trichostatin A [PMID 24935251]; tris(2-butoxyethyl) phosphate [PMID 29024780]; valproic acid [PMID 23179753, 24383497, 26272509, 27188386, 28001369].